iCW773R: Alternate Carbon and Nitrogen source, Amines and Polyamines Metabolism
Organism: Corynebacterium glutamicum ATCC 13032
1 reaction and 1 gene.
The model file names no subsystems; reactions are grouped by the subsystem or pathway that their identifiers have in BiGG, VMH, KEGG or MetaCyc, so a group may be only a fragment of its pathway.

1. betaine-aldehyde dehydrogenase, EC 1.2.1.8
   Betaine aldehyde + H2O + Nicotinamide adenine dinucleotide phosphate => Glycine betaine + 2 H+ + Nicotinamide adenine dinucleotide phosphate - reduced  (cytosol)
   Genes: CGL_RS02755